# LRRTM3
Organism: Homo sapiens
Identifier: Q86VH5
Protein name: Leucine-rich repeat transmembrane neuronal protein 3

Regulation collected from pathway and interaction resources:
NRXN1 (Neurexin-1) acts on LRRTM3 [CellChatDB, CellPhoneDB; PMID 20064387, 20064388, 20519524]
NRXN1 (Neurexin-1-beta) acts on LRRTM3 [CellChatDB, CellPhoneDB; PMID 20064387, 20064388, 20519524]
NRXN2 (Neurexin-2) acts on LRRTM3 [CellChatDB, CellPhoneDB; PMID 20064387, 20064388, 20519524]
NRXN2 (Neurexin-2-beta) acts on LRRTM3 [CellChatDB, CellPhoneDB; PMID 20064387, 20064388, 20519524]
NRXN3 (Neurexin-3-beta) acts on LRRTM3 [CellChatDB, CellPhoneDB; PMID 20064387, 20064388, 20519524]
NRXN3 (Neurexin-3) acts on LRRTM3 [CellChatDB, CellPhoneDB; PMID 20064387, 20064388, 20519524]
MOG (Myelin-oligodendrocyte glycoprotein) acts on LRRTM3 [Cellinker; PMID 32589946]
NGFR (Tumor necrosis factor receptor superfamily member 16) acts on LRRTM3 [Cellinker; PMID 32589946]

Intercellular roles and location: adhesion, cell adhesion, cell surface, cell surface ligand, extracellular, intracellular, plasma membrane, plasma membrane transmembrane, receptor, transmembrane